Type: protein
Organism: Homo sapiens

Curated causal relations that act on it:
1. [this protein] convertase complex (complex: C3, C3 convertase complex) up-regulates the activity of [this protein] by cleavage at Arg751 (HKDMQLGrLHMKTLL), Arg677 (KEILRPRrTLQKKIE).
  Evidence (PMID 31331124): Association of C3b with C3 convertases (C3bBb or C4b2a) results in formation of [this protein] convertases, C3bBbC3b and C4b2aC3b, which initiate the lytic pathway by cleavage of [this protein] to C5a and C5b
2. [this protein] convertase complex (C3bBbC3b) (complex: C3, C3 convertase complex (C3bBb)) up-regulates the activity of [this protein] by cleavage at Arg751 (HKDMQLGrLHMKTLL), Arg677 (KEILRPRrTLQKKIE).
  Evidence (PMID 26489954; Homo sapiens, blood): In addition to the surface‐bound C3 convertase, a fluid‐phase convertase can be formed by association of water‐reacted C3, termed C3(H20), to FB thus constantly maintaining a low level of complement activation in solution (tick‐over). Both of the surface‐bound C3 convertases can bind a C3b molecule whereby the [this protein] convertases are formed. These cleave [this protein] into C5a and C5b, thus initiating the terminal pathway and leading to formation of the membrane attack complex (MAC).

Regulated entity: C5
Identifier: P01031
Protein name: Complement C5